Left side:
- S-ethyl-L-cysteine [S-ethyl-L-cysteine zwitterion]: CHEBI:156145; formula C5H11NO2S, charge 0; SMILES CCSC[C@H]([NH3+])C(=O)[O-]
Right side:
- ethanethiol: CHEBI:46511; formula C2H6S, charge 0; SMILES CCS
- 2-aminoprop-2-enoate [2-ammonioprop-2-enoate]: CHEBI:76565; formula C3H5NO2, charge 0; SMILES C=C([NH3+])C(=O)[O-]
Reaction SMILES (left to right): CCSC[C@H]([NH3+])C(=O)[O-]>>CCS.C=C([NH3+])C(=O)[O-]
Status: approved, chemically balanced.

Literature: PMID:17191898

These participants make up RHEA:64784: S-ethyl-L-cysteine = ethanethiol + 2-aminoprop-2-enoate
Cross-references: MetaCyc RXN-19561
Comment: RHEA:64784 part of RHEA:64760
Specific form of: an S-alkyl-L-cysteine = an alkyl thiol + 2-aminoprop-2-enoate (RHEA:43016)
